Pathway figure: The role of the VHL elongin BC complex in the HIF1 pathway in normoxic, hypoxic, and pseudohypoxic conditions
Paper: Multiple Components of the VHL Tumor Suppressor Complex Are Frequently Affected by DNA Copy Number Loss in Pheochromocytoma. David A. Rowbotham, et al. Int J Endocrinol. 2014;2014:546347. PMC4178909, F1
Automatic matches of the figure's words to Homo sapiens gene names (unchecked): ELOC, RBX1, VHL, ELOB, CUL5, CUL2, PDK1, PFKL

Caption: Schematic illustration of the role of the VHL elongin BC complex in the HIF1 pathway in normoxic, hypoxic, and pseudohypoxic conditions. Under normal physiological conditions (a), HIF1-α becomes hydroxylated on two prolyl residues. Hydroxylation of HIF1-α generates a binding site for the VHL elongin BC complex, consisting of elongin B, elongin C, CUL2 or CUL5, RBX1, and VHL, which directs the polyubiquitination of HIF1-α and targets it for proteasomal degradation []. In hypoxic conditions (b), PHD proteins no longer hydroxylate HIF1-α and VHL cannot add destabilizing ubiquitin polymers to HIF1-α. HIF1-α can then heterodimerize with HIF1-β and translocates into the nucleus where it binds to hypoxia response elements (HRE) and promotes the expression of genes, such as PDK1, PFKL, GLUT1, and VEGF, that mediate the cellular response to hypoxic conditions. Similarly, in some cancer types, such as PCC and RCC (c), a loss of function event (such as DNA sequence mutation or copy number loss) of VHL can result in an upregulation of HIF1-target genes independent of the oxygenation status of the tumor cells.
